Data on one enzyme class from the literature (BRENDA) (part 2 of 7)
Reaction: a nucleoside triphosphate + H2O = A nucleotide + diphosphate
Inhibitors (-) in Homo sapiens: 2-MeSADP (competitive inhibition) [Lee 2017]; 2-MeSATP (competitive inhibition) [Lee 2017]; alpha,beta-metADP (competitive inhibition) [Lee 2017]; alpha,beta-metATP (competitive inhibition) [Lee 2017]; alpha-borano-beta,gamma-MetATP [Lee 2017]; benzoyl-ATP [Lee 2017]; dialADP (noncompetitive inhibition) [Lee 2017]; dialATP (uncompetitive inhibition) [Lee 2017]; gamma-S-adenosine 5'-(alpha,beta-methylene)triphosphate (competitive inhibition) [Lee 2017]; heparin [Lee 2017]; N-[2-[1-(6,7-dimethoxyquinazolin-4-yl)piperidin-4-yl]ethyl] sulfuric diamide (i.e. SAR 03004) [Lee 2017]; PZB08513136A (the most potent thioacetamide derivative) [Lee 2017]; thiazolobenzimidazolone (and derivatives) [Lee 2017]; [TiW11CoO40]8- (i.e. PSB-POM141) [Lee 2017]; 10-methoxy-6-(5-methoxy-1H-indol-1-yl)indolo[2,1-a]isoquinoline [Ausekle 2016]; 12-methyl-6(3-methyl-1H-indol-1-yl)indolo[1,2-h][1,7]naphthyridine [Ausekle 2016]; 12-methyl-6-(3-methyl-1H-indol-1-yl)indolo[2,1-a]isoquinoline [Ausekle 2016]; 2,3-dimethoxy-12-methyl-6-(3-methyl-1H-indol-1-yl)indolo[2,1-a]isoquinoline [Ausekle 2016]; 3,9-difluoro-6-(6-fluoro-1H-indol-1-yl)indolo[2,1-a]isoquinoline [Ausekle 2016]; 3-fluoro-12-methyl-6-(3-methyl-1H-indol-1-yl)indolo[2,1-a]isoquinoline [Ausekle 2016]; 3-fluoro-6-(1H-pyrrolo[2,3-b]pyridin-1-yl)pyrido[3',2':4,5]pyrrolo[2,1-a]isoquinoline [Ausekle 2016]; 5-(1H-pyrazol-1-yl)pyrazolo[5,1-a]isoquinoline [Ausekle 2016]; 5-(1H-pyrrol-1-yl)pyrrolo[2,1-a]isoquinoline [Ausekle 2016]; 6-(1H-benzo[d]imidazol-1-yl)benzo[4,5]imidazo[2,1-a]isoquinoline [Ausekle 2016]; 6-(1H-indol-1-yl)indolo[2,1-a]isoquinoline [Ausekle 2016]; 6-(1H-pyrrolo[2,3-b]pyridin-1-yl)pyrido[3',2':4,5]pyrrolo[2,1-a]isoquinoline [Ausekle 2016]; 6-(4-oxo-4,5,6,7-tetrahydro-1H-indol-1-yl)-9,10-dihydroindolo[2,1-a]isoquinolin-11(8H)-one [Ausekle 2016]; 6-(5-cyano-1H-indol-1-yl)-2,3-dimethoxyindolo[2,1,-a]isoquinoline-10-carbonitrile [Ausekle 2016]; 6-(5-cyano-1H-indol-1-yl)-3-fluoroindolo[2,1-a]isoquinoline-10-carbonitrile [Ausekle 2016]; 6-(5-cyano-1H-indol-1-yl)indolo[2,1-a]isoquinoline-10-carbonitrile [Ausekle 2016]; 8,9-dimethoxy-5-(1H-pyrrol-1-yl)pyrrolo[2,1-a]isoquinoline [Ausekle 2016]; 9-fluoro-6-(6-fluoro-1H-indol-1-yl)-2,3-dimethoxyindolo[2,1-a]isoquinoline [Ausekle 2016]; 9-fluoro-6-(6-fluoro-1H-indol-1-yl)-[1,3]dioxolo[4,5-g]indolo[2,1-a]isoquinoline [Ausekle 2016]; 9-fluoro-6-(6-fluoro-1H-indol-1-yl)indolo[2,1-a]isoquinoline [Ausekle 2016]; synthesis of N-fused isoquinoline derivatives by palladium-catalyzed C-H arylation, potent inhibition of nucleotide pyrophosphatase-1, docking study, overview. Various N-fused isoquinoline derivatives are synthesized using a one-pot reaction of 1-bromo-2-(2,2-difluorovinyl)benzenes with N-H group containing heterocycles followed by intramolecular palladium-catalyzed C-H arylation. The method described gives convenient access to diverse structures of N-fused polycyclic isoquinolines; synthesis of N-fused isoquinoline derivatives by palladium-catalyzed C-H arylation, potent inhibition of nucleotide pyrophosphatase-3, docking study, overview. Various N-fused isoquinoline derivatives are synthesized using a one-pot reaction of 1-bromo-2-(2,2-difluorovinyl)benzenes with N-H group containing heterocycles followed by intramolecular palladium-catalyzed C-H arylation. The method described gives convenient access to diverse structures of N-fused polycyclic isoquinolines [Ausekle 2016]
Ki in Homo sapiens: 0.00004 mM for suramin (E-NPP3, in 10 mM HEPES, 1 mM MgCl2, and 2 mM CaCl2, pH 7.4, at 37°C) [Iqbal 2008]; 0.00026 mM for suramin (E-NPP1, in 10 mM HEPES, 1 mM MgCl2, and 2 mM CaCl2, pH 7.4, at 37°C) [Iqbal 2008]; 0.00052 mM for Reactive blue 2 (E-NPP1, in 10 mM HEPES, 1 mM MgCl2, and 2 mM CaCl2, pH 7.4, at 37°C) [Iqbal 2008]; 0.00071 mM for Reactive blue 2 (E-NPP3, in 10 mM HEPES, 1 mM MgCl2, and 2 mM CaCl2, pH 7.4, at 37°C) [Iqbal 2008]; 0.009 mM for di-2'-deoxyadenosine 5',5''-P1,P5,alpha,beta-methylene-delta,epsilon-methylene-pentaphosphate-gamma-borano (with NPP1, pH 7.3, 37°C) [Eliahu 2010]; 0.013 mM for P1,P4-bis(5'-adenosyl)-alpha,beta-gamma,delta-bismethylene-tetraphosphate (with NPP1, pH 7.3, 37°C) [Eliahu 2010]; 0.02 mM for diadenosine 5',5''-P1,P5,alpha,beta-methylene-delta,epsilon-methylene-pentaphosphate-gamma-borano (with NPP1, pH 7.3, 37°C) [Eliahu 2010]; 0.051 mM for di-2'-deoxyadenosine 5',5''-P1,P5,alpha,beta-methylene-gamma,delta-methylene-tetraphosphate (with NPP1, pH 7.3, 37°C) [Eliahu 2010]; 0.000005 mM for polyoxymetalate PSB-POM141 (versus 4-nitrophenyl 5'-thymidine monophosphate, pH 9.0, 37°C, NPP1) [Lee 2016]; 0.00002 mM for adenosine 5'-alpha,beta-methylene-gamma-thiotriphosphate (versus 4-nitrophenyl 5'-thymidine monophosphate, pH 9.0, 37°C, NPP1) [Lee 2016]; 0.000059 mM for N-[2-[1-(6,7-dimethoxyquinazolin-4-yl)piperidin-4-yl]ethyl]sulfuric diamide (versus 4-nitrophenyl 5'-thymidine monophosphate, pH 9.0, 37°C, NPP1) [Lee 2016]; 0.00026 mM for 8,8'-[carbonylbis[azanediyl-3,1-phenylenecarbonylazanediyl(4-methyl-3,1-phenylene)carbonylazanediyl]]di(naphthalene-1,3,5-trisulfonic acid) (versus ATP, pH 9.0, 37°C, NPP1) [Lee 2016]; 0.000467 mM for (2Z)-2-[(5-iodofuran-2-yl)methylidene][1,3]thiazolo[3,2-a]benzimidazol-3(2H)-one (pH 9.0, 37°C, NPP1) [Lee 2016]; 0.0005 mM for 5'-O-(boranyl[[hydroxy(phosphonomethyl)phosphoryl]oxy]phosphoryl)adenosine (versus 4-nitrophenyl 5'-thymidine monophosphate, pH 9.0, 37°C, NPP1) [Lee 2016]; 0.00052 mM for 1-amino-4-[4-[(4-anilino-6-chloro-1,3,5-triazin-2-yl)amino]-3-sulfoanilino]-9,10-dioxo-9,10-dihydroanthracene-2-sulfonic acid (versus ATP, pH 9.0, 37°C, NPP1) [Lee 2016]; 0.00061 mM for (2Z)-2-[(5-bromofuran-2-yl)methylidene][1,3]thiazolo[3,2-a]benzimidazol-3(2H)-one (pH 9.0, 37°C, NPP1) [Lee 2016]; 0.000981 mM for (2Z)-2-[(furan-2-yl)methylidene][1,3]thiazolo[3,2-a]benzimidazol-3(2H)-one (pH 9.0, 37°C, NPP1) [Lee 2016]; 0.00107 mM for (2Z)-2-[(5-nitrofuran-2-yl)methylidene][1,3]thiazolo[3,2-a]benzimidazol-3(2H)-one (above, pH 9.0, 37°C, NPP1) [Lee 2016]
Ki in Homo sapiens: 0.00211 mM for (2Z)-2-[(5-methylfuran-2-yl)methylidene][1,3]thiazolo[3,2-a]benzimidazol-3(2H)-one (pH 9.0, 37°C, NPP1) [Lee 2016]; 0.00421 mM for (2Z)-2-[[5-(dimethylamino)furan-2-yl]methylidene][1,3]thiazolo[3,2-a]benzimidazol-3(2H)-one (pH 9.0, 37°C, NPP1) [Lee 2016]; 0.00534 mM for N-(3,4-dimethoxyphenyl)-2-[(5-methoxy-3H-imidazo[4,5-b]pyridin-2-yl)sulfanyl]acetamide (versus ATP, pH 9.0, 37°C, NPP1) [Lee 2016]; 0.00856 mM for (2E)-2-[[2,4-bis(4-methylpiperidin-1-yl)-5-nitrophenyl]methylidene][1,3]thiazolo[3,2-a]benzimidazol-3(2H)-one (pH 9.0, 37°C, NPP1) [Lee 2016]; 0.00891 mM for (2Z)-2-[[4-(morpholin-4-yl)phenyl]methylidene][1,3]thiazolo[3,2-a]benzimidazol-3(2H)-one (pH 9.0, 37°C, NPP1) [Lee 2016]; 0.009 mM for di-2'-deoxyadenosine 5',5''-P1,P5,alpha,beta-methylene-delta,epsilon-methylene-pentaphosphate-gamma-borano (versus 4-nitrophenyl 5'-thymidine monophosphate, pH 9.0, 37°C, NPP1) [Lee 2016]; 0.01 mM for (2E)-2-([3-methoxy-4-[(1H-tetrazol-5-yl)methoxy]phenyl]methylidene)[1,3]thiazolo[3,2-a]benzimidazol-3(2H)-one (above, pH 9.0, 37°C, NPP1) [Lee 2016]; 0.01 mM for (2E)-2-benzylidene[1,3]thiazolo[3,2-a]benzimidazol-3(2H)-one (above, pH 9.0, 37°C, NPP1) [Lee 2016]; 0.01 mM for (2E)-2-[(2-oxo-1,2-dihydroquinolin-3-yl)methylidene][1,3]thiazolo[3,2-a]benzimidazol-3(2H)-one (above, pH 9.0, 37°C, NPP1) [Lee 2016]; 0.01 mM for (2E)-2-[(naphthalen-2-yl)methylidene][1,3]thiazolo[3,2-a]benzimidazol-3(2H)-one (above, pH 9.0, 37°C, NPP1) [Lee 2016]; 0.01 mM for (2Z)-2-benzylidene[1,3]thiazolo[3,2-a]benzimidazol-3(2H)-one (above, pH 9.0, 37°C, NPP1) [Lee 2016]; 0.01 mM for (2Z)-2-ethylidene[1,3]thiazolo[3,2-a]benzimidazol-3(2H)-one (above, pH 9.0, 37°C, NPP1) [Lee 2016]; 0.01 mM for (2Z)-2-[(2E)-3-phenylprop-2-en-1-ylidene][1,3]thiazolo[3,2-a]benzimidazol-3(2H)-one (above, pH 9.0, 37°C, NPP1) [Lee 2016]; 0.01 mM for (2Z)-2-[(3-phenoxyphenyl)methylidene][1,3]thiazolo[3,2-a]benzimidazol-3(2H)-one (above, pH 9.0, 37°C, NPP1) [Lee 2016]; 0.01 mM for (2Z)-2-[(4-chlorophenyl)methylidene][1,3]thiazolo[3,2-a]benzimidazol-3(2H)-one (above, pH 9.0, 37°C, NPP1) [Lee 2016]; 0.01 mM for (2Z)-2-[(4-iodophenyl)methylidene][1,3]thiazolo[3,2-a]benzimidazol-3(2H)-one (above, pH 9.0, 37°C, NPP1) [Lee 2016]; 0.01 mM for (2Z)-2-[(4-methylphenyl)methylidene][1,3]thiazolo[3,2-a]benzimidazol-3(2H)-one (above, pH 9.0, 37°C, NPP1) [Lee 2016]; 0.01 mM for (2Z)-2-[(5-phenylfuran-2-yl)methylidene][1,3]thiazolo[3,2-a]benzimidazol-3(2H)-one (above, pH 9.0, 37°C, NPP1) [Lee 2016]
Ki in Homo sapiens: 0.01 mM for (2Z)-2-[(pyridin-2-yl)methylidene][1,3]thiazolo[3,2-a]benzimidazol-3(2H)-one (above, pH 9.0, 37°C, NPP1) [Lee 2016]; 0.01 mM for (2Z)-2-[(thiophen-2-yl)methylidene][1,3]thiazolo[3,2-a]benzimidazol-3(2H)-one (above, pH 9.0, 37°C, NPP1) [Lee 2016]; 0.01 mM for (2Z)-2-[[3-(benzyloxy)phenyl]methylidene][1,3]thiazolo[3,2-a]benzimidazol-3(2H)-one (above, pH 9.0, 37°C, NPP1) [Lee 2016]; 0.01 mM for (2Z)-2-[[5-(phenylsulfanyl)furan-2-yl]methylidene][1,3]thiazolo[3,2-a]benzimidazol-3(2H)-one (above, pH 9.0, 37°C, NPP1) [Lee 2016]; 0.01 mM for 1-[(4-methoxyphenyl)methyl]-1H-benzimidazole (above, pH 9.0, 37°C, NPP1) [Lee 2016]; 0.012 mM for 5'-O-[([[dibromo(phosphono)methyl](hydroxy)phosphoryl]oxy)(hydroxy)phosphoryl]-N,N-diethyladenosine (versus 4-nitrophenyl 5'-thymidine monophosphate, pH 9.0, 37°C, NPP1) [Lee 2016]; 0.05 mM for 3,3'-[(2-chlorophenyl)methylene]bis(4-hydroxy-3,4-dihydro-2H-1-benzopyran-2-one) (versus p-nitrophenyl phenyl phosphate, pH 9.0, 37°C, NPP1) [Lee 2016]; 0.15 mM for 5,5'-(propane-1,3-diyl)di(1,3,4-oxadiazole-2(3H)-thione) (versus p-nitrophenyl phenyl phosphate, pH 9.0, 37°C, NPP1) [Lee 2016]; 0.0005-0.056 mM for alpha-borano-beta,gamma-MetATP (pH and temperature not specified in the publication, membrane enzyme, versus 4-nitrophenyl-5'-thymidine monophosphate) [Lee 2017]; 0.00128 mM for alpha,beta-metADP (pH and temperature not specified in the publication, soluble enzyme, versus 4-nitrophenyl-5'-thymidine monophosphate) [Lee 2017]; 0.002-0.0045 mM for gamma-S-adenosine 5'-(alpha,beta-methylene)triphosphate (pH and temperature not specified in the publication, membrane enzyme) [Lee 2017]; 0.00218 mM for 2-MeSADP (pH and temperature not specified in the publication, soluble enzyme, versus 4-nitrophenyl-5'-thymidine monophosphate) [Lee 2017]; 0.00296 mM for benzoyl-ATP (pH and temperature not specified in the publication, membrane enzyme, versus 4-nitrophenyl-5'-thymidine monophosphate) [Lee 2017]; 0.00332 mM for alpha,beta-metATP (pH and temperature not specified in the publication, soluble enzyme, versus 4-nitrophenyl-5'-thymidine monophosphate) [Lee 2017]; 0.00342 mM for dialADP (pH and temperature not specified in the publication, membrane enzyme, versus 4-nitrophenyl-5'-thymidine monophosphate) [Lee 2017]; 0.00409 mM for dialATP (pH and temperature not specified in the publication, soluble enzyme, versus 4-nitrophenyl-5'-thymidine monophosphate) [Lee 2017]; 0.00447 mM for 2-MeSATP (pH and temperature not specified in the publication, soluble enzyme, versus 4-nitrophenyl-5'-thymidine monophosphate) [Lee 2017]
Ki in Homo sapiens: 0.00503 mM for dialADP (pH and temperature not specified in the publication, soluble enzyme, versus 4-nitrophenyl-5'-thymidine monophosphate) [Lee 2017]; 0.00508 mM for dialATP (pH and temperature not specified in the publication, soluble enzyme, versus 4-nitrophenyl-5'-adenosine monophosphate) [Lee 2017]; 0.00509 mM for dialADP (pH and temperature not specified in the publication, soluble enzyme, versus 4-nitrophenyl-5'-adenosine monophosphate) [Lee 2017]; 0.00514-0.00562 mM for dialADP (pH and temperature not specified in the publication, soluble enzyme, versus ATP) [Lee 2017]; 0.00682-0.00696 mM for dialATP (pH and temperature not specified in the publication, soluble enzyme, versus ATP) [Lee 2017]; 0.00819 mM for alpha,beta-metATP (pH and temperature not specified in the publication, soluble enzyme, versus 4-nitrophenyl-5'-adenosine monophosphate) [Lee 2017]; 0.013-0.0269 mM for alpha,beta-metATP (pH and temperature not specified in the publication, soluble enzyme, versus ATP) [Lee 2017]; 0.0146 mM for benzoyl-ATP (pH and temperature not specified in the publication, soluble enzyme, versus ATP) [Lee 2017]; 0.0165 mM for alpha,beta-metADP (pH and temperature not specified in the publication, membrane enzyme, versus 4-nitrophenyl-5'-thymidine monophosphate) [Lee 2017]; 0.0165-0.0243 mM for alpha,beta-metADP (pH and temperature not specified in the publication, soluble enzyme, versus ATP) [Lee 2017]; 0.0213-0.0253 mM for 2-MeSATP (pH and temperature not specified in the publication, soluble enzyme, versus ATP) [Lee 2017]; 0.0237-0.0328 mM for 2-MeSADP (pH and temperature not specified in the publication, soluble enzyme, versus ATP) [Lee 2017]; 0.0354 mM for 2-MeSADP (pH and temperature not specified in the publication, soluble enzyme, versus 4-nitrophenyl-5'-adenosine monophosphate) [Lee 2017]; 0.0399 mM for 2-MeSATP (pH and temperature not specified in the publication, soluble enzyme, versus 4-nitrophenyl-5'-adenosine monophosphate) [Lee 2017]; inhibition kinetics [Ausekle 2016]
IC50 in Homo sapiens: 0.0012 mM for suramin (E-NPP3, in 10 mM HEPES, 1 mM MgCl2, and 2 mM CaCl2, pH 7.4, at 37°C) [Iqbal 2008]; 0.002 mM for Reactive blue 2 (E-NPP3, in 10 mM HEPES, 1 mM MgCl2, and 2 mM CaCl2, pH 7.4, at 37°C) [Iqbal 2008]; 0.0086 mM for suramin (E-NPP1, in 10 mM HEPES, 1 mM MgCl2, and 2 mM CaCl2, pH 7.4, at 37°C) [Iqbal 2008]; 0.017 mM for Reactive blue 2 (E-NPP1, in 10 mM HEPES, 1 mM MgCl2, and 2 mM CaCl2, pH 7.4, at 37°C) [Iqbal 2008]; 0.013 mM for di-2'-deoxyadenosine 5',5''-P1,P5,alpha,beta-methylene-delta,epsilon-methylene-pentaphosphate-gamma-borano (with NPP1, pH 7.3, 37°C) [Eliahu 2010]; 0.033 mM for P1,P4-bis(5'-adenosyl)-alpha,beta-gamma,delta-bismethylene-tetraphosphate (with NPP1, pH 7.3, 37°C) [Eliahu 2010]; 0.05 mM for di-2'-deoxyadenosine 5',5''-P1,P5,alpha,beta-methylene-gamma,delta-methylene-tetraphosphate (with NPP1, pH 7.3, 37°C) [Eliahu 2010]; 0.063 mM for diadenosine 5',5''-P1,P5,alpha,beta-methylene-delta,epsilon-methylene-pentaphosphate-gamma-borano (with NPP1, pH 7.3, 37°C) [Eliahu 2010]; 0.000214 mM for 4-[(cyclooctanecarbonyl)amino]phenyl 4-(trifluoromethyl)benzene-1-sulfonate (pH 9.5, 37°C, NPP26) [Semreen 2019]; 0.000254 mM for 4-[(cyclohexanecarbonyl)amino]phenyl 4-fluorobenzene-1-sulfonate (pH 9.5, 37°C, NPP14) [Semreen 2019]; 0.000255 mM for 4-[(cycloheptanecarbonyl)amino]phenyl 4-methylbenzene-1-sulfonate (pH 9.5, 37°C, NPP17) [Semreen 2019]; 0.000369 mM for 4-[(cyclohexanecarbonyl)amino]phenyl ethanesulfonate (pH 9.5, 37°C, NPP9) [Semreen 2019]; 0.000387 mM for 4-[(cyclohexanecarbonyl)amino]phenyl 4-(trifluoromethyl)benzene-1-sulfonate (pH 9.5, 37°C, NPP13) [Semreen 2019]; 0.000422 mM for 4-[(cycloheptanecarbonyl)amino]phenyl 4-methylbenzene-1-sulfonate (pH 9.5, 37°C, NPP15) [Semreen 2019]; 0.000431 mM for 4-[(cycloheptanecarbonyl)amino]phenyl 4-(trifluoromethyl)benzene-1-sulfonate (pH 9.5, 37°C, NPP19) [Semreen 2019]; 0.000564 mM for 4-[(cyclohexanecarbonyl)amino]phenyl 4-fluorobenzene-1-sulfonate (pH 9.5, 37°C, NPP12) [Semreen 2019]; 0.000807 mM for 4-[(cyclohexanecarbonyl)amino]phenyl 4-tert-butylbenzene-1-sulfonate (pH 9.5, 37°C, NPP13) [Semreen 2019]; 0.000856 mM for 4-[(cyclopentanecarbonyl)amino]phenyl 4-methylbenzene-1-sulfonate (pH 9.5, 37°C, NPP4) [Semreen 2019]; 0.000975 mM for 4-(4-chlorobenzamido)phenyl 2,4,6-tri(propan-2-yl)benzene-1-sulfonate (pH 9.5, 37°C, NPP28) [Semreen 2019]; 0.001014 mM for 4-[(cyclopentanecarbonyl)amino]phenyl 4-fluorobenzene-1-sulfonate (pH 9.5, 37°C, NPP6) [Semreen 2019]
IC50 in Homo sapiens: 0.001079 mM for 4-[(cyclohexanecarbonyl)amino]phenyl benzenesulfonate (pH 9.5, 37°C, NPP11) [Semreen 2019]; 0.001118 mM for 4-[(naphthalene-2-carbonyl)amino]phenyl 4-(trifluoromethyl)benzene-1-sulfonate (pH 9.5, 37°C, NPP36) [Semreen 2019]; 0.001134 mM for 4-[(cyclopentanecarbonyl)amino]phenyl 4-(trifluoromethyl)benzene-1-sulfonate (pH 9.5, 37°C, NPP5) [Semreen 2019]; 0.001203 mM for 4-(4-chlorobenzamido)phenyl 2,4,6-tri(propan-2-yl)benzene-1-sulfonate (pH 9.5, 37°C, NPP30) [Semreen 2019]; 0.001354 mM for 4-[(cyclohexanecarbonyl)amino]phenyl methanesulfonate (pH 9.5, 37°C, NPP8) [Semreen 2019]; 0.001437 mM for 4-(4-chlorobenzamido)phenyl 4-methylbenzene-1-sulfonate (pH 9.5, 37°C, NPP26) [Semreen 2019]; 0.001487 mM for 4-[(naphthalene-2-carbonyl)amino]phenyl 4-fluorobenzene-1-sulfonate (pH 9.5, 37°C, NPP35) [Semreen 2019]; 0.001493 mM for 4-[(cycloheptanecarbonyl)amino]phenyl 4-tert-butylbenzene-1-sulfonate (pH 9.5, 37°C, NPP16) [Semreen 2019]; 0.001525 mM for 4-(4-chlorobenzamido)phenyl 4-tert-butylbenzene-1-sulfonate (pH 9.5, 37°C, NPP29) [Semreen 2019]; 0.001624 mM for 4-(4-chlorobenzamido)phenyl 4-methylbenzene-1-sulfonate (pH 9.5, 37°C, NPP28) [Semreen 2019]; 0.001629 mM for 4-[(cyclohexanecarbonyl)amino]phenyl ethanesulfonate (pH 9.5, 37°C, NPP7) [Semreen 2019]; 0.001648 mM for 4-[(cyclopentanecarbonyl)amino]phenyl 4-tert-butylbenzene-1-sulfonate (pH 9.5, 37°C, NPP3) [Semreen 2019]; 0.001724 mM for 4-[(cyclopentanecarbonyl)amino]phenyl benzenesulfonate (pH 9.5, 37°C, NPP3) [Semreen 2019]; 0.00179 mM for 4-[(cyclohexanecarbonyl)amino]phenyl 4-(trifluoromethyl)benzene-1-sulfonate (pH 9.5, 37°C, NPP15) [Semreen 2019]; 0.001799 mM for 4-(4-chlorobenzamido)phenyl 4-tert-butylbenzene-1-sulfonate (pH 9.5, 37°C, NPP27) [Semreen 2019]; 0.001918 mM for 4-[(cyclohexanecarbonyl)amino]phenyl methanesulfonate (pH 9.5, 37°C, NPP6) [Semreen 2019]; 0.002195 mM for 4-[(naphthalene-2-carbonyl)amino]phenyl 4-tert-butylbenzene-1-sulfonate (pH 9.5, 37°C, NPP33) [Semreen 2019]; 0.002267 mM for 4-[(cycloheptanecarbonyl)amino]phenyl 4-fluorobenzene-1-sulfonate (pH 9.5, 37°C, NPP20) [Semreen 2019]; 0.002409 mM for 4-[(cyclohexanecarbonyl)amino]phenyl propane-1-sulfonate (pH 9.5, 37°C, NPP10) [Semreen 2019]; 0.00255 mM for 4-[(cyclohexanecarbonyl)amino]phenyl 4-tert-butylbenzene-1-sulfonate (pH 9.5, 37°C, NPP11) [Semreen 2019]; 0.002578 mM for 4-[(cycloheptanecarbonyl)amino]phenyl 4-(trifluoromethyl)benzene-1-sulfonate (pH 9.5, 37°C, NPP21) [Semreen 2019]; 0.002675 mM for 4-[(cyclopentanecarbonyl)amino]phenyl 4-tert-butylbenzene-1-sulfonate (pH 9.5, 37°C, NPP5) [Semreen 2019]
IC50 in Homo sapiens: 0.002772 mM for 4-(4-chlorobenzamido)phenyl benzenesulfonate (pH 9.5, 37°C, NPP27) [Semreen 2019]; 0.002892 mM for 4-[(naphthalene-2-carbonyl)amino]phenyl 2,4,6-tri(propan-2-yl)benzene-1-sulfonate (pH 9.5, 37°C, NPP36) [Semreen 2019]; 0.002897 mM for 4-(4-chlorobenzamido)phenyl 4-fluorobenzene-1-sulfonate (pH 9.5, 37°C, NPP29) [Semreen 2019]; 0.003424 mM for 4-(4-chlorobenzamido)phenyl 4-(trifluoromethyl)benzene-1-sulfonate (pH 9.5, 37°C, NPP32) [Semreen 2019]; 0.003429 mM for 4-[(naphthalene-2-carbonyl)amino]phenyl 2,4,6-tri(propan-2-yl)benzene-1-sulfonate (pH 9.5, 37°C, NPP34) [Semreen 2019]; 0.003461 mM for 4-[(cyclohexanecarbonyl)amino]phenyl propane-1-sulfonate (pH 9.5, 37°C, NPP8) [Semreen 2019]; 0.003963 mM for 4-[(cyclopentanecarbonyl)amino]phenyl 4-(trifluoromethyl)benzene-1-sulfonate (pH 9.5, 37°C, NPP7) [Semreen 2019]; 0.005426 mM for 4-[(naphthalene-2-carbonyl)amino]phenyl 4-(trifluoromethyl)benzene-1-sulfonate (pH 9.5, 37°C, NPP38) [Semreen 2019]; 0.00576 mM for 4-[(cyclopentanecarbonyl)amino]phenyl 4-fluorobenzene-1-sulfonate (pH 9.5, 37°C, NPP4) [Semreen 2019]; 0.006602 mM for 4-[(cycloheptanecarbonyl)amino]phenyl benzenesulfonate (pH 9.5, 37°C, NPP16) [Semreen 2019]; 0.008137 mM for 4-[(cyclopentanecarbonyl)amino]phenyl 4-methylbenzene-1-sulfonate (pH 9.5, 37°C, NPP2) [Semreen 2019]; 0.009296 mM for 4-[(naphthalene-2-carbonyl)amino]phenyl benzenesulfonate (pH 9.5, 37°C, NPP31) [Semreen 2019]; 0.009614 mM for 4-(4-chlorobenzamido)phenyl benzenesulfonate (pH 9.5, 37°C, NPP25) [Semreen 2019]; 0.01185 mM for 4-[(cyclohexanecarbonyl)amino]phenyl benzenesulfonate (pH 9.5, 37°C, NPP9) [Semreen 2019]; 0.01352 mM for 4-[(naphthalene-2-carbonyl)amino]phenyl 4-fluorobenzene-1-sulfonate (pH 9.5, 37°C, NPP37) [Semreen 2019]; 0.01384 mM for 4-[(cycloheptanecarbonyl)amino]phenyl benzenesulfonate (pH 9.5, 37°C, NPP14) [Semreen 2019]; 0.02051 mM for 4-[(naphthalene-2-carbonyl)amino]phenyl benzenesulfonate (pH 9.5, 37°C, NPP33) [Semreen 2019]; 0.02157 mM for 4-(4-chlorobenzamido)phenyl 4-(trifluoromethyl)benzene-1-sulfonate (pH 9.5, 37°C, NPP30) [Semreen 2019]; 0.04667 mM for 4-[(cyclopentanecarbonyl)amino]phenyl benzenesulfonate (pH 9.5, 37°C, NPP1) [Semreen 2019]; 0.04701 mM for 4-[(cycloheptanecarbonyl)amino]phenyl 4-tert-butylbenzene-1-sulfonate (pH 9.5, 37°C, NPP18) [Semreen 2019]; 0.00018 mM for 3,4,8-triphenyl-2-(trifluoromethyl)quinoline (pH 9.5, 37°C, NPP1) [Kuhrt 2017]; 0.00025 mM for 3-bromo-4-chloro-8-(2,5-dimethoxyphenyl)-2-(trifluoromethyl)quinoline (pH 9.5, 37°C, NPP1) [Kuhrt 2017]
IC50 in Homo sapiens: 0.00031 mM for 3-bromo-4-chloro-2-(trifluoromethyl)-8-(4-(trifluoromethyl)phenyl)quinoline (pH 9.5, 37°C, NPP1) [Kuhrt 2017]; 0.00035 mM for 3-(3-bromo-4-chloro-2-(trifluoromethyl)quinolin-8-yl)benzonitrile (pH 9.5, 37°C, NPP1) [Kuhrt 2017]; 0.00036 mM for 3-bromo-4-chloro-8-(2,5-dimethoxyphenyl)-2-(trifluoromethyl)quinoline (pH 9.5, 37°C, NPP3) [Kuhrt 2017]; 0.00039 mM for 3-bromo-4-chloro-8-(4-methoxyphenyl)-2-(trifluoromethyl)quinoline (pH 9.5, 37°C, NPP1) [Kuhrt 2017]; 0.00039 mM for 3,8-dibromo-4-chloro-2-(trifluoromethyl)quinoline (pH 9.5, 37°C, NPP3) [Kuhrt 2017]; 0.00051 mM for 3,4,8-tri(4-fluorophenyl)-2-(trifluoromethyl)quinoline (pH 9.5, 37°C, NPP1) [Kuhrt 2017]; 0.00073 mM for 3,4,8-tri-p-tolyl-2-(trifluoromethyl)quinoline (pH 9.5, 37°C, NPP1) [Kuhrt 2017]; 0.00114 mM for 3-bromo-4-chloro-8-(4-methoxyphenyl)-2-(trifluoromethyl)quinoline (pH 9.5, 37°C, NPP3) [Kuhrt 2017]; 0.00242 mM for 3,8-dibromo-2-(trifluoromethyl)quinolin-4(1H)-one (pH 9.5, 37°C, NPP3) [Kuhrt 2017]; 0.00281 mM for 4-chloro-3,8-diphenyl-2-(trifluoromethyl)quinoline (pH 9.5, 37°C, NPP1) [Kuhrt 2017]; 0.00576 mM for 3-bromo-4-chloro-8-(thiophen-3-yl)-2-(trifluoromethyl)quinoline (pH 9.5, 37°C, NPP1) [Kuhrt 2017]; 0.00765 mM for 3,8-dibromo-4-chloro-2-(trifluoromethyl)quinoline (pH 9.5, 37°C, NPP1) [Kuhrt 2017]; 0.00987 mM for 3,4,8-tris(4-methoxyphenyl)-2-(trifluoromethyl)quinoline (pH 9.5, 37°C, NPP1) [Kuhrt 2017]; 0.0207 mM for 3,4,8-tri-m-tolyl-2-(trifluoromethyl)quinoline (pH 9.5, 37°C, NPP1) [Kuhrt 2017]; 0.1 mM for 3,4,8-tri(4-fluorophenyl)-2-(trifluoromethyl)quinoline (above, pH 9.5, 37°C, NPP3) [Kuhrt 2017]; 0.1 mM for 3,4,8-tri-m-tolyl-2-(trifluoromethyl)quinoline (above, pH 9.5, 37°C, NPP3) [Kuhrt 2017]; 0.1 mM for 3,4,8-tri-p-tolyl-2-(trifluoromethyl)quinoline (above, pH 9.5, 37°C, NPP3) [Kuhrt 2017]; 0.1 mM for 3,4,8-triphenyl-2-(trifluoromethyl)quinoline (above, pH 9.5, 37°C, NPP3) [Kuhrt 2017]; 0.1 mM for 3,4,8-tris(4-methoxyphenyl)-2-(trifluoromethyl)quinoline (above, pH 9.5, 37°C, NPP3) [Kuhrt 2017]; 0.1 mM for 3-(3-bromo-4-chloro-2-(trifluoromethyl)quinolin-8-yl)benzonitrile (above, pH 9.5, 37°C, NPP3) [Kuhrt 2017]; 0.1 mM for 3-bromo-4-chloro-2-(trifluoromethyl)-8-(4-(trifluoromethyl)phenyl)quinoline (above, pH 9.5, 37°C, NPP3) [Kuhrt 2017]; 0.1 mM for 3-bromo-4-chloro-8-(thiophen-3-yl)-2-(trifluoromethyl)quinoline (above, pH 9.5, 37°C, NPP3) [Kuhrt 2017]; 0.1 mM for 4-chloro-3,8-diphenyl-2-(trifluoromethyl)quinoline (above, pH 9.5, 37°C, NPP3) [Kuhrt 2017]
IC50 in Homo sapiens: 0.00032 mM for (4-chloro-3,5-dimethyl-1H-pyrazol-1-yl) (o-tolyl)methanone (pH 9.5, 37°C, NPP3) [Channar 2018]; 0.00035 mM for (3,5-dimethyl-1H-pyrazol-1-yl) (pyridin-4-yl)methanone (pH 9.5, 37°C, NPP3) [Channar 2018]; 0.00041 mM for 1-(4-aminobenzoyl)-5-methyl-1H-pyrazol-3(2H)-one (pH 9.5, 37°C, NPP3) [Channar 2018]; 0.00051 mM for (4-aminophenyl) (3,5-dimethyl-4-(p-tolyloxy)-1H-pyrazol-1-yl)methanone (pH 9.5, 37°C, NPP3) [Channar 2018]; 0.00063 mM for 3,8-dibromo-2-(trifluoromethyl)quinolin-4(1H)-one (pH 9.5, 37°C, NPP1) [Channar 2018]; 0.00063 mM for (4-chloro-3,5-dimethyl-1H-pyrazol-1-yl) (4-chlorophenyl)methanone (pH 9.5, 37°C, NPP3) [Channar 2018]; 0.00115 mM for (4-chlorophenyl) (3,5-dimethyl-1H-pyrazol-1-yl)methanone (pH 9.5, 37°C, NPP3) [Channar 2018]; 0.00122 mM for (4-aminophenyl) (4-chloro-3,5-dimethyl-1H-pyrazol-1-yl)methanone (pH 9.5, 37°C, NPP3) [Channar 2018]; 0.00126 mM for 3,5-dimethyl-4-(naphthalen-2-yloxy)-1H-pyrazole (pH 9.5, 37°C, NPP3) [Channar 2018]; 0.00126 mM for 3-methyl-2-(4-methylbenzoyl)-1,2-dihydropyrazol-5-one (pH 9.5, 37°C, NPP3) [Channar 2018]; 0.00153 mM for (4-chloro-3,5-dimethyl-1H-pyrazol-1-yl) (m-tolyl)methanone (pH 9.5, 37°C, NPP3) [Channar 2018]; 0.00181 mM for (3,5-dimethyl-1H-pyrazol-1-yl) (naphthalen-2-yl)methanone (pH 9.5, 37°C, NPP3) [Channar 2018]; 0.00225 mM for (E)-1-(4-chloro-3,5-dimethyl-1H-pyrazol-1-yl)-3-phenylprop-2-en-1-one (pH 9.5, 37°C, NPP3) [Channar 2018]; 0.00226 mM for (4-chloro-3,5-dimethyl-1H-pyrazol-1-yl) (naphthalen-2-yl)methanone (pH 9.5, 37°C, NPP3) [Channar 2018]; 0.00237 mM for (4-chlorophenyl) (3,5-dimethyl-4-(p-tolyloxy)-1H-pyrazol-1-yl)methanone (pH 9.5, 37°C, NPP3) [Channar 2018]; 0.00253 mM for (4-chlorophenyl) (3,5-dimethyl-4-(p-tolyloxy)-1H-pyrazol-1-yl)methanone (pH 9.5, 37°C, NPP1) [Channar 2018]; 0.00315 mM for (4-aminophenyl) (3,5-dimethyl-1H-pyrazol-1-yl)methanone (pH 9.5, 37°C, NPP3) [Channar 2018]; 0.00322 mM for (3,5-dimethyl-1H-pyrazol-1-yl) (m-tolyl)methanone (pH 9.5, 37°C, NPP3) [Channar 2018]; 0.00342 mM for (3,5-dimethyl-1H-pyrazol-1-yl) (o-tolyl)methanone (pH 9.5, 37°C, NPP3) [Channar 2018]; 0.00435 mM for (4-aminophenyl) (4-chloro-3,5-dimethyl-1H-pyrazol-1-yl)methanone (pH 9.5, 37°C, NPP1) [Channar 2018]; 0.00534 mM for (4-chloro-3,5-dimethyl-1H-pyrazol-1-yl) (4-chlorophenyl)methanone (pH 9.5, 37°C, NPP1) [Channar 2018]; 0.00542 mM for (4-chloro-3,5-dimethyl-1H-pyrazol-1-yl) (pyridin-4-yl)methanone (pH 9.5, 37°C, NPP1) [Channar 2018]; 0.00598 mM for (4-chloro-3,5-dimethyl-1H-pyrazol-1-yl) (pyridin-4-yl)methanone (pH 9.5, 37°C, NPP3) [Channar 2018]
IC50 in Homo sapiens: 0.00804 mM for 3,5-dimethyl-4-(naphthalen-2-yloxy)-1H-pyrazole (pH 9.5, 37°C, NPP1) [Channar 2018]; 0.0124 mM for (R)-1-(4-chloro-3,5-dimethyl-1H-pyrazol-1-yl)-2-(4-isobutylphenyl)propan-1-one (pH 9.5, 37°C, NPP3) [Channar 2018]; 0.1 mM for (3,5-dimethyl-1H-pyrazol-1-yl) (m-tolyl)methanone (pH 9.5, 37°C, NPP1) [Channar 2018]; 0.1 mM for (3,5-dimethyl-1H-pyrazol-1-yl) (naphthalen-2-yl)methanone (pH 9.5, 37°C, NPP1) [Channar 2018]; 0.1 mM for (3,5-dimethyl-1H-pyrazol-1-yl) (o-tolyl)methanone (pH 9.5, 37°C, NPP1) [Channar 2018]; 0.1 mM for (3,5-dimethyl-1H-pyrazol-1-yl) (pyridin-4-yl)methanone (pH 9.5, 37°C, NPP1) [Channar 2018]; 0.1 mM for (4-aminophenyl) (3,5-dimethyl-1H-pyrazol-1-yl)methanone (pH 9.5, 37°C, NPP1) [Channar 2018]; 0.1 mM for (4-aminophenyl) (3,5-dimethyl-4-(p-tolyloxy)-1H-pyrazol-1-yl)methanone (pH 9.5, 37°C, NPP1) [Channar 2018]; 0.1 mM for (4-chloro-3,5-dimethyl-1H-pyrazol-1-yl) (m-tolyl)methanone (pH 9.5, 37°C, NPP1) [Channar 2018]; 0.1 mM for (4-chloro-3,5-dimethyl-1H-pyrazol-1-yl) (naphthalen-2-yl)methanone (pH 9.5, 37°C, NPP1) [Channar 2018]; 0.1 mM for (4-chloro-3,5-dimethyl-1H-pyrazol-1-yl) (o-tolyl)methanone (pH 9.5, 37°C, NPP1) [Channar 2018]; 0.1 mM for (4-chloro-3,5-dimethyl-1H-pyrazol-1-yl) (p-tolyl)methanone (pH 9.5, 37°C, NPP1) [Channar 2018]; 0.1 mM for (4-chlorophenyl) (3,5-dimethyl-1H-pyrazol-1-yl)methanone (pH 9.5, 37°C, NPP1) [Channar 2018]; 0.1 mM for (E)-1-(4-chloro-3,5-dimethyl-1H-pyrazol-1-yl)-3-phenylprop-2-en-1-one (pH 9.5, 37°C, NPP1) [Channar 2018]; 0.1 mM for (R)-1-(4-chloro-3,5-dimethyl-1H-pyrazol-1-yl)-2-(4-isobutylphenyl)propan-1-one (pH 9.5, 37°C, NPP1) [Channar 2018]; 0.1 mM for 1-(4-aminobenzoyl)-5-methyl-1H-pyrazol-3(2H)-one (pH 9.5, 37°C, NPP1) [Channar 2018]; 0.1 mM for 3-methyl-2-(4-methylbenzoyl)-1,2-dihydropyrazol-5-one (pH 9.5, 37°C, NPP1) [Channar 2018]; 0.23 mM for (4-chloro-3,5-dimethyl-1H-pyrazol-1-yl) (p-tolyl)methanone (pH 9.5, 37°C, NPP3) [Channar 2018]; 0.00023 mM for 4-(3-[4-[2-(piperidin-1-yl)ethoxy]benzoyl]-6-[[4-(trifluoromethyl)benzene-1-sulfonyl]oxy]-1-benzothiophen-2-yl)phenyl 4-(trifluoromethyl)benzene-1-sulfonate (pH 9.5, 37°C) [El-Gamal 2019]; 0.00029 mM for 2-[4-[(4-tert-butylbenzene-1-sulfonyl)oxy]phenyl]-3-[4-[2-(piperidin-1-yl)ethoxy]benzoyl]-1-benzothiophen-6-yl 4-tert-butylbenzene-1-sulfonate (pH 9.5, 37°C) [El-Gamal 2019]; 0.00042 mM for 2-[4-[(4-methoxybenzene-1-sulfonyl)oxy]phenyl]-3-[4-[2-(piperidin-1-yl)ethoxy]benzoyl]-1-benzothiophen-6-yl 4-methoxybenzene-1-sulfonate (pH 9.5, 37°C) [El-Gamal 2019]
IC50 in Homo sapiens: 0.00045 mM for 2-[4-[(4-methylbenzene-1-sulfonyl)oxy]phenyl]-3-[4-[2-(piperidin-1-yl)ethoxy]benzoyl]-1-benzothiophen-6-yl 4-methylbenzene-1-sulfonate (pH 9.5, 37°C) [El-Gamal 2019]; 0.00049 mM for 2-[4-[(cyclohexanesulfonyl)oxy]phenyl]-3-[4-[2-(piperidin-1-yl)ethoxy]benzoyl]-1-benzothiophen-6-yl cyclohexanesulfonate (pH 9.5, 37°C) [El-Gamal 2019]; 0.00071 mM for 2-[4-[(4-tert-butylbenzene-1-sulfonyl)oxy]phenyl]-3-[4-[2-(piperidin-1-yl)ethoxy]benzoyl]-1-benzothiophen-6-yl 4-tert-butylbenzene-1-sulfonate (pH 9.5, 37°C) [El-Gamal 2019]; 0.00124 mM for 2-[4-[(4-methoxybenzene-1-sulfonyl)oxy]phenyl]-3-[4-[2-(piperidin-1-yl)ethoxy]benzoyl]-1-benzothiophen-6-yl 4-methoxybenzene-1-sulfonate (pH 9.5, 37°C) [El-Gamal 2019]; 0.00151 mM for 2-[4-[(ethanesulfonyl)oxy]phenyl]-3-[4-[2-(piperidin-1-yl)ethoxy]benzoyl]-1-benzothiophen-6-yl ethanesulfonate (pH 9.5, 37°C) [El-Gamal 2019]; 0.00155 mM for 2-[4-[(methylsulfamoyl)oxy]phenyl]-3-[4-[2-(piperidin-1-yl)ethoxy]benzoyl]-1-benzothiophen-6-yl methylsulfamate (pH 9.5, 37°C) [El-Gamal 2019]; 0.00181 mM for 2-[4-[(4-fluorobenzene-1-sulfonyl)oxy]phenyl]-3-[4-[2-(piperidin-1-yl)ethoxy]benzoyl]-1-benzothiophen-6-yl 4-fluorobenzene-1-sulfonate (pH 9.5, 37°C) [El-Gamal 2019]; 0.00401 mM for 4-(3-[4-[2-(piperidin-1-yl)ethoxy]benzoyl]-6-[[4-(trifluoromethyl)benzene-1-sulfonyl]oxy]-1-benzothiophen-2-yl)phenyl 4-(trifluoromethyl)benzene-1-sulfonate (pH 9.5, 37°C) [El-Gamal 2019]; 0.00888 mM for 2-[4-[(4-fluorobenzene-1-sulfonyl)oxy]phenyl]-3-[4-[2-(piperidin-1-yl)ethoxy]benzoyl]-1-benzothiophen-6-yl 4-fluorobenzene-1-sulfonate (pH 9.5, 37°C) [El-Gamal 2019]
KM in Homo sapiens: 0.1 mM for NADH [Yano 1987]; 0.16 mM for 3'-phosphoadenosine 5'-phosphosulfate [Yano 1987]; 0.17 mM for thymidine 5'-monophosphate p-nitrophenyl ester [Yano 1987]; 0.28 mM for ATP [Yano 1987]; 0.48 mM for 3'-5'-ApC [Yano 1987]; 0.62 mM for UDP-glucose [Yano 1987]; 0.67 mM for CDP-choline [Yano 1987]; 0.0051 mM for Ap3A (pH 8.5, NPP1) [Vollmayer 2003]; 0.008 mM for Ap3A (pH 9.0, NPP2) [Vollmayer 2003]; 0.0062 mM for ATP (E-NPP1, in 10 mM HEPES, 1 mM MgCl2, and 2 mM CaCl2, pH 7.4, at 37°C) [Iqbal 2008]; 0.0074 mM for ATP (E-NPP3, in 10 mM HEPES, 1 mM MgCl2, and 2 mM CaCl2, pH 7.4, at 37°C) [Iqbal 2008]; 0.31 mM for dITP (pH 8.5, 37°C) [Lin 2001]; 0.51 mM for ITP (pH 8.5, 37°C) [Lin 2001]; 0.57 mM for xanthosine 5'-triphosphate (pH 8.5, 37°C) [Lin 2001]; kinetic analysis [Lee 2017]; 0.0051 mM for Ap3A (pH and temperature not specified in the publication, membrane enzyme) [Lee 2017]; 0.00817 mM for ATP (pH and temperature not specified in the publication, soluble enzyme) [Lee 2017]; 0.0205 mM for Ap4A (pH and temperature not specified in the publication, soluble enzyme) [Lee 2017]; 0.0326 mM for 2',3''-cGAMP (pH and temperature not specified in the publication, soluble enzyme) [Lee 2017]; 0.0566 mM for UTP (pH and temperature not specified in the publication, soluble enzyme) [Lee 2017]; 0.114 mM for cAMP (pH and temperature not specified in the publication, soluble enzyme) [Lee 2017]; 0.12 mM for 3'-phosphoadenosine-5'-phosphosulfate (pH and temperature not specified in the publication, membrane enzyme) [Lee 2017]; 0.188 mM for 4-nitrophenyl-5'-adenosine monophosphate (pH and temperature not specified in the publication, soluble enzyme) [Lee 2017]; 0.222 mM for 4-nitrophenyl-5'-thymidine monophosphate (pH and temperature not specified in the publication, soluble enzyme) [Lee 2017]; 0.33 mM for NAD+ (pH and temperature not specified in the publication, membrane enzyme) [Lee 2017]; Michaelis-Menten kinetics [Ausekle 2016]
kcat in Homo sapiens: 360 s-1 for dITP (pH 8.5, 37°C) [Lin 2001]; 580 s-1 for ITP (pH 8.5, 37°C) [Lin 2001]; 640 s-1 for xanthosine 5'-triphosphate (pH 8.5, 37°C) [Lin 2001]; 1.96 s-1 for UTP (pH and temperature not specified in the publication, soluble enzyme) [Lee 2017]; 2.16 s-1 for cAMP (pH and temperature not specified in the publication, soluble enzyme) [Lee 2017]; 2.51 s-1 for 4-nitrophenyl-5'-adenosine monophosphate (pH and temperature not specified in the publication, soluble enzyme) [Lee 2017]; 5.36 s-1 for 2',3''-cGAMP (pH and temperature not specified in the publication, soluble enzyme) [Lee 2017]; 5.51 s-1 for ATP (pH and temperature not specified in the publication, soluble enzyme) [Lee 2017]; 5.65 s-1 for Ap4A (pH and temperature not specified in the publication, soluble enzyme) [Lee 2017]; 22.3 s-1 for 4-nitrophenyl-5'-thymidine monophosphate (pH and temperature not specified in the publication, soluble enzyme) [Lee 2017]
kcat/KM in Homo sapiens: 1120 mM-1 s-1 for xanthosine 5'-triphosphate (pH 8.5, 37°C) [Lin 2001]; 1140 mM-1 s-1 for ITP (pH 8.5, 37°C) [Lin 2001]; 1160 mM-1 s-1 for dITP (pH 8.5, 37°C) [Lin 2001]; 13.35 mM-1 s-1 for 4-nitrophenyl-5'-adenosine monophosphate (pH and temperature not specified in the publication, soluble enzyme) [Lee 2017]; 18.95 mM-1 s-1 for cAMP (pH and temperature not specified in the publication, soluble enzyme) [Lee 2017]; 34.6 mM-1 s-1 for UTP (pH and temperature not specified in the publication, soluble enzyme) [Lee 2017]; 100.45 mM-1 s-1 for 4-nitrophenyl-5'-thymidine monophosphate (pH and temperature not specified in the publication, soluble enzyme) [Lee 2017]; 164.4 mM-1 s-1 for 2',3''-cGAMP (pH and temperature not specified in the publication, soluble enzyme) [Lee 2017]; 275.6 mM-1 s-1 for Ap4A (pH and temperature not specified in the publication, soluble enzyme) [Lee 2017]; 674.4 mM-1 s-1 for ATP (pH and temperature not specified in the publication, soluble enzyme) [Lee 2017]
Specific activity in Homo sapiens: 75-179 µmol/min/mg [Yano 1985]

Enzyme: EC 3.6.1.9: nucleotide diphosphatase.

References:
[Yano 1985] Yano, T.; Funakoshi, I.; Yamashina, I. Purification and properties of nucleotide pyrophosphatase from human placenta (1985), J. Biochem., 98, 1097-1107.
[Yano 1987] Yano, T.; Horie, K.; Kanamoto, R.; Kitagawa, H; Funakoshi, I.; Yamashina, I. Immunoaffinity purification and characterization of nucleotide pyrophosphatase from human placenta (1987), Biochem. Biophys. Res. Commun., 147, 1061-1069.
[Vollmayer 2003] Vollmayer, P.; Clair, T.; Goding, J.W.; Sano, K.; Servos, J.; Zimmermann, H. Hydrolysis of diadenosine polyphosphates by nucleotide pyrophosphatases/phosphodiesterases (2003), Eur. J. Biochem., 270, 2971-2978.
[Iqbal 2008] Iqbal, J.; Levesque, S.A.; Sevigny, J.; Mueller, C.E. A highly sensitive CE-UV method with dynamic coating of silica-fused capillaries for monitoring of nucleotide pyrophosphatase/phosphodiesterase reactions (2008), Electrophoresis, 29, 3685-3693.
[Eliahu 2010] Eliahu, S.; Lecka, J.; Reiser, G.; Haas, M.; Bigonnesse, F.; Levesque, S.A.; Pelletier, J.; Sevigny, J.; Fischer, B. Diadenosine 5,5-(boranated)polyphosphonate analogues as selective nucleotide pyrophosphatase/phosphodiesterase inhibitors (2010), J. Med. Chem., 53, 8485-8497.
[Lee 2016] Lee, S.Y.; Perotti, A.; De Jonghe, S.; Herdewijn, P.; Hanck, T.; Mueller, C.E. Thiazolo[3,2-a]benzimidazol-3(2H)-one derivatives structure-activity relationships of selective nucleotide pyrophosphatase/phosphodiesterase1 (NPP1) inhibitors (2016), Bioorg. Med. Chem., 24, 3157-3165 .
[Semreen 2019] Semreen, M.H.; El-Gamal, M.I.; Ullah, S.; Jalil, S.; Zaib, S.; Anbar, H.S.; Lecka, J.; Sevigny, J.; Iqbal, J. Synthesis, biological evaluation, and molecular docking study of sulfonate derivatives as nucleotide pyrophosphatase/phosphodiesterase (NPP) inhibitors (2019), Bioorg. Med. Chem., 27, 2741-2752 .
[Kuhrt 2017] Kuhrt, D.; Ejaz, S.A.; Afzal, S.; Khan, S.U.; Lecka, J.; Sevigny, J.; Ehlers, P.; Spannenberg, A.; Iqbal, J.; Langer, P. Chemoselective synthesis and biological evaluation of arylated 2-(Trifluoromethyl) quinolines as nucleotide pyrophosphatase (NPPs) inhibitors (2017), Eur. J. Med. Chem., 138, 816-829 .
[Channar 2018] Channar, P.A.; Afzal, S.; Ejaz, S.A.; Saeed, A.; Larik, F.A.; Mahesar, P.A.; Lecka, J.; Sevigny, J.; Erben, M.F.; Iqbal, J. Exploration of carboxy pyrazole derivatives synthesis, alkaline phosphatase, nucleotide pyrophosphatase/phosphodiesterase and nucleoside triphosphate diphosphohydrolase inhibition studies with potential anticancer profile (2018), Eur. J. Med. Chem., 156, 461-478 .
[El-Gamal 2019] El-Gamal, M.I.; Ullah, S.; Zaraei, S.O.; Jalil, S.; Zaib, S.; Zaher, D.M.; Omar, H.A.; Anbar, H.S.; Pelletier, J.; Sevigny, J.; Iqbal, J. Synthesis, biological evaluation, and docking studies of new raloxifene sulfonate or sulfamate derivatives as inhibitors of nucleotide pyrophosphatase/phosphodiesterase (2019), Eur. J. Med. Chem., 181, 111560 .
[Lin 2001] Lin, S.; McLennan, A.G.; Ying, K.; Wang, Z.; Gu, S.; Jin, H.; Wu, C.; Liu, W.; Yuan, Y.; Tang, R.; Xie, Y.; Mao, Y. Cloning, expression, and characterization of a human inosine triphosphate pyrophosphatase encoded by the itpa gene (2001), J. Biol. Chem., 276, 18695-18701 .
[Lee 2017] Lee, S.Y.; Mueller, C.E. Nucleotide pyrophosphatase/phosphodiesterase 1 (NPP1) and its inhibitors (2017), MedChemComm, 8, 823-840 .
[Ausekle 2016] Ausekle, E.; Ejaz, S.A.; Khan, S.U.; Ehlers, P.; Villinger, A.; Lecka, J.; Sevigny, J.; Iqbal, J.; Langer, P. New one-pot synthesis of N-fused isoquinoline derivatives by palladium-catalyzed C-H arylation potent inhibitors of nucleotide pyrophosphatase-1 and -3 (2016), Org. Biomol. Chem., 14, 11402-11414 .